Regulon: rhaR regulon
Species: Escherichia coli str. K-12 substr. MG1655
Database: Abasy Atlas
Regulator gene: b3906, DNA-binding transcriptional activator RhaR

Activated targets (2):
- rhaS (b3905), RhaS: strong evidence
- rhaR (b3906), RhaR transcriptional activator: strong evidence
